Pathway figure: Melatonin as a Smart Protector of Pregnancy in Dairy Cows
Paper: Melatonin as a Smart Protector of Pregnancy in Dairy Cows. Essa Dirandeh, et al. Antioxidants (Basel). 2022 Feb;11(2):292. PMC8868556, F5
Possible Homo sapiens genes, matched automatically to the figure's text: BBC3, LIF, MTBP, MDM2, BAX

Caption: Proposed antiapoptotic pathway of melatonin in the bovine endometrial cell. Abrupt environmental change at pregnancy from hypoxic to hyperoxic induces xanthine oxidase (XO) expression and activity, thereby generating reactive oxygen species (ROS). ROS-induced DNA fragmentation also activates p53. Regulation of the Bax/Bcl-2 ratio pathway leads to the activation of caspase 9 and caspase 3. Downstream effects of caspase 3 include increasing DNA fragmentation. Melatonin, via its receptors, indirectly increases expression and activity of superoxide dismutase (SOD) 1 and 2 as well as glutathione peroxidase (GPx) antioxidant enzymes. XO expression and activity is indirectly reduced by melatonin and its receptors. Moreover, melatonin signaling creates a positive feedback loop between MDM2/MTBP that regulates p53 by two main mechanisms: inducing p53 ubiquitination that suppresses the transactivation domain of p53, hence preventing transcription of downstream targets (i.e., increase Bcl-2: Bas ratio and BBC3); secondly, melatonin binding to MT1 increases LIF. The increase in LIF decreases BBC3 therefore reducing apoptosis. The decrease in BBC3 expression reduces the positive regulation of MUC1 expression thus allowing cell adhesion.
